superpathway of threonine biosynthesis
Organism: Saccharomyces cerevisiae S288C
Type: Gene Ontology causal activity model

Activities in causal order:
1. pyruvate carboxylase activity, enabled by PYC1 [GO_REF:0000123]
   pyruvate + hydrogencarbonate + ATP(4-) => hydron + oxaloacetate(2-) + hydrogenphosphate + ADP(3-) [GO_REF:0000123]
   occurs in: cytosol [GO_REF:0000123]
   part of: L-homoserine biosynthetic process [GO_REF:0000123]
   provides input for step 4 (AAT1 L-aspartate:2-oxoglutarate transaminase activity) [GO_REF:0000123]; step 3 (AAT2 L-aspartate:2-oxoglutarate transaminase activity) [GO_REF:0000123]
2. pyruvate carboxylase activity, enabled by PYC2 [GO_REF:0000123]
   ATP(4-) + pyruvate + hydrogencarbonate => oxaloacetate(2-) + ADP(3-) + hydron + hydrogenphosphate [GO_REF:0000123]
   occurs in: cytosol [GO_REF:0000123]
   part of: L-homoserine biosynthetic process [GO_REF:0000123]
   provides input for step 4 (AAT1 L-aspartate:2-oxoglutarate transaminase activity) [GO_REF:0000123]; step 3 (AAT2 L-aspartate:2-oxoglutarate transaminase activity) [GO_REF:0000123]
3. L-aspartate:2-oxoglutarate transaminase activity, enabled by AAT2 [GO_REF:0000123]
   oxaloacetate(2-) + L-glutamate(1-) => L-aspartate(1-) + 2-oxoglutarate(2-) [GO_REF:0000123]
   occurs in: cytosol [GO_REF:0000123]
   part of: L-homoserine biosynthetic process [GO_REF:0000123]
   provides input for step 5 (HOM3 aspartate kinase activity) [GO_REF:0000123]
4. L-aspartate:2-oxoglutarate transaminase activity, enabled by AAT1 [GO_REF:0000123]
   oxaloacetate(2-) + L-glutamate(1-) => 2-oxoglutarate(2-) + L-aspartate(1-) [GO_REF:0000123]
   occurs in: cytosol [GO_REF:0000123]
   part of: L-homoserine biosynthetic process [GO_REF:0000123]
   provides input for step 5 (HOM3 aspartate kinase activity) [GO_REF:0000123]
5. aspartate kinase activity, enabled by HOM3 [GO_REF:0000123]
   L-aspartate(1-) + ATP(4-) => ADP(3-) + 4-phosphonato-L-aspartic acid(2-) [GO_REF:0000123]
   occurs in: cytosol [GO_REF:0000123]
   part of: L-homoserine biosynthetic process [GO_REF:0000123]
   provides input for step 6 (HOM2 aspartate-semialdehyde dehydrogenase (NADP+) activity) [GO_REF:0000123]
6. aspartate-semialdehyde dehydrogenase (NADP+) activity, enabled by HOM2 [GO_REF:0000123]
   hydron + 4-phosphonato-L-aspartic acid(2-) + NADPH(4-) => hydrogenphosphate + L-aspartic acid 4-semialdehyde zwitterion + NADP(3-) [GO_REF:0000123]
   occurs in: cytosol [GO_REF:0000123]
   part of: L-homoserine biosynthetic process [GO_REF:0000123]
   provides input for step 7 (HOM6 homoserine dehydrogenase activity) [GO_REF:0000123]
7. homoserine dehydrogenase activity, enabled by HOM6 [GO_REF:0000123]
   NAD(P)H + hydron + L-aspartic acid 4-semialdehyde zwitterion => NAD(P)(+) + L-homoserine zwitterion [GO_REF:0000123]
   occurs in: cytosol [GO_REF:0000123]
   part of: L-homoserine biosynthetic process [GO_REF:0000123]
   provides input for step 8 (THR1 homoserine kinase activity) [GO_REF:0000123]
8. homoserine kinase activity, enabled by THR1 [GO_REF:0000123]
   ATP(4-) + L-homoserine zwitterion => hydron + ADP(3-) + O-phosphonato-L-homoserine(2-) [GO_REF:0000123]
   occurs in: cytosol [GO_REF:0000123]
   part of: L-threonine biosynthetic process [GO_REF:0000123]
   provides input for step 9 (THR4 threonine synthase activity) [GO_REF:0000123]
9. threonine synthase activity, enabled by THR4 [GO_REF:0000123]
   water + O-phosphonato-L-homoserine(2-) => hydrogenphosphate + L-threonine zwitterion [GO_REF:0000123]
   occurs in: cytosol [GO_REF:0000123]
   part of: L-threonine biosynthetic process [GO_REF:0000123]

Gene products: AAT1, AAT2, HOM2, HOM3, HOM6, PYC1, PYC2, THR1, THR4